Pathway figure: Glycogen stores in astrocytes by insulin and IGF-1
Paper: Insulin and Insulin-like Growth Factor 1 (IGF-1) Modulate Cytoplasmic Glucose and Glycogen Levels but Not Glucose Transport across the Membrane in Astrocytes. Marko Muhič, et al. J Biol Chem. 2015 Apr 24;290(17):11167-11176. PMC4409273, FIGURE 6

Caption: Modulation of glycogen stores in astrocytes by insulin and IGF-1. After the binding of insulin or IGF-1 to their receptors, several mutual signaling pathways may be activated. The pathway leading to glycogen synthesis is the PI3K/Akt pathway. Activation of the PI3K/Akt pathway inactivates GSK-3β. GSK-3β is also inactivated through the PKA and PKC pathways. Inactivated GSK-3β results in less phosphorylated and thus more active glycogen synthase (GS), which in turn depletes intracellular glucose 6-phosphate (G6P) and lowers the glucose concentration. GLUT1 and GLUT3 are major glucose transporters in astrocytes; GLUT4 is also present. Glucose is phosphorylated by hexokinase (HK) to produce glucose 6-phosphate, which in turn negatively regulates the activity of hexokinase. The effect of IGF-1 is inhibited by a selective IGF1R inhibitor, PPP, and the PI3K/Akt pathway is inhibited by wortmannin, a selective PI3K inhibitor.
